Curated chemical-gene interactions, Comparative Toxicogenomics Database
Organism: Rattus norvegicus

Effects on cell and tissue processes:
- [[Selenium deficiency co-treated with T-2 Toxin] affects sulfur compound metabolic process] which results in increased abundance of the compound, in Heart (PMID 38796086)

Compound: Pantetheine (MeSH D010204)
